A microbial biodegradation pathway
Nitroaromatic compounds are recognized as environmentally hazardous and widely used for the industrial production of dyes, pesticides, plasticizers, explosives and solvents. Both oxidative and reductive mechanisms for degradation of nitrophenol compounds have been reported. A Moraxella sp. utilizes 4-nitrophenol as a sole source of carbon and nitrogen via an initial monooxygenase-catalyzed elimination of nitrite (Spain, J.C.; Gibson, D.T., 1991. Pathway for degradation of p-nitrophenol in a Moraxella sp. Applied and Environmental Microbiology. 57: 812-819; S. Nishino, personal communication, 2003). Similar monooxygenase reactions in Arthrobacter sp. strain JS443 and Arthrobacter protophormiae RKJ100 remove nitrite from 4-nitrophenol or 4-nitrocatechol in preparation for ring cleavage (Jain et al., 1994; Chauhan et al., 2000). Pseudomonas putida B2 and Alcaligenes sp. NyZ215 also employ a monooxygenase for the removal of nitrite from 2-nitrophenol to produce the ring cleavage substrate, catechol (Zeyer et al., 1986 and Xiao et al., 2007).
Under aneraobic conditions, Ralstonia eutropha JMP 134 and Pseudomonas putida B2 initially reduce the nitro group of 3-nitrophenol to form the hydroxylamino derivative. A mutase reaction, similar to the acid-catalyzed Bamberger rearrangement, converts 3-hydroxyaminophenol to aminohydroquinone (Schenzle et al., 1999) or 4-aminocatechol (Zhao et al., 2000). Meulenberg et al. (1996) reported the formation of 1,2,4-benzenetriol, which is proposed to form via a monooxygenase-type oxidation and elimination of ammonia.
Resorcinol is used in the manufacture of adhesives and dyes and as an ingredient in pharmaceutical preparations for the topical treatment of skin conditions. Phenol 2-monooxygenase hydroxylates resorcinol by reducing flavin with molecular oxygen.
Organisms known to start this pathway: Alcaligenes sp. NyZ215; Arthrobacter protophormiae RKJ100; Arthrobacter sp. JS443; Candida parapsilosis CBS604; Moraxella sp.; Pseudomonas putida; Ralstonia eutropha.

Reactions in order from the starting compound:
1. 4-nitrophenol 4-monooxygenase (EC 1.14.13.-): p-Nitrophenol (Oc1ccc(cc1)[N+]([O-])=O) + O2 + NADPH => p-Benzoquinone (O=C1C=CC(=O)C=C1) + H2O + NADP+ + NO2-; rule bt0400: 1-Nitro-4-hydroxybenzenoid to 1,4-Benzoquinone derivative; reference: Spain JC, Gibson DT. Appl Environ Microbiol (1991) 57(3): 812-9.
2. ortho-nitrophenol 2-monooxygenase (EC 1.14.13.29): p-Nitrophenol (Oc1ccc(cc1)[N+]([O-])=O) + O2 + NADH + H+ => 4-Nitrocatechol (Oc1ccc(cc1O)[N+]([O-])=O) + NAD+ + H2O; rule bt0014: 1-Hydroxy-2-unsubstituted aromatic to 1,2-Dihydroxyaromatic; reference: Jain RK, Dreisbach JH, Spain JC. Appl Environ Microbiol (1994) 60(8): 3030-2.
3. phenol 2-monooxygenase (EC 1.14.13.7): Resorcinol (Oc1cccc(O)c1) + NADPH + O2 => 1,2,4-Benzenetriol (Oc1ccc(O)c(O)c1) + NADP+ + OH-; rule bt0064: 1-Hydroxy-4-unsubstituted benzenoid to 1,4-Dihydroxybenzenoid derivative; reference: Chapman PJ, Ribbons DW. J Bacteriol (1976) 125(3): 975-84.
4. nitrophenol 2-monooxygenase (EC 1.14.13.31): 2-Nitrophenol (Oc1ccccc1[N+]([O-])=O) + NADH + H+ + O2 => Catechol (Oc1ccccc1O) + NAD+ + H2O + NO2; rule bt0383: 2-Nitrophenol derivative to Catechol derivative; reference: Zeyer J, Kocher HP, Timmis KN. Appl Environ Microbiol (1986) 52(2): 334-9.
5. 3-nitrophenol nitroreductase (EC 1.7.1.-): 3-Nitrophenol (Oc1cccc(c1)[N+]([O-])=O) + 2NADH + 2H+ => 3-Hydroxyaminophenol (ONc1cccc(O)c1) + 2NAD+ + H2O; rule bt0078: Nitrobenzenoid to Hydroxylaminobenzenoid; reference: Schenzle A, Lenke H, Fischer P, Williams PA, Knackmuss H. Appl Environ Microbiol (1997) 63(4): 1421-1427.
6. p-benzoquinone reductase (EC 1.6.5.6): p-Benzoquinone (O=C1C=CC(=O)C=C1) + NADPH + H+ => Hydroquinone (Oc1ccc(O)cc1) + NADP+; rule bt0107: 1,4-Benzoquinone derivative to 1,4-Dihydroxybenzenoid; reference: Spain JC, Gibson DT. Appl Environ Microbiol (1991) 57(3): 812-9.
7. 4-nitrocatechol 4-monooxygenase (EC 1.14.13.166): 4-Nitrocatechol (Oc1ccc(cc1O)[N+]([O-])=O) + NAD(P)H + H+ + O2 => 2-Hydroxy-1,4-benzoquinone (OC1=CC(=O)C=CC1=O) + H2O + NAD(P)+ + nitrite; rule bt0108: 1-Nitro-4-hydroxybenzenoid to 1,4-Dihydroxybenzenoid; reference: Jain RK, Dreisbach JH, Spain JC. Appl Environ Microbiol (1994) 60(8): 3030-2.
8. hydroxyquinol 1,2-dioxygenase (EC 1.13.11.37): 1,2,4-Benzenetriol (Oc1ccc(O)c(O)c1) + O2 => Maleylacetate ([O-]C(=O)CC(=O)\C=C/C([O-])=O); rule bt0254: vic-Dihydroxyaromatic to intradiol ring cleavage; rule bt0044: Enol to Keto; reference: Jain RK, Dreisbach JH, Spain JC. Appl Environ Microbiol (1994) 60(8): 3030-2.
9. 1,2,4-benzenetriol dehydrogenase (EC 1.1.-.-): 1,2,4-Benzenetriol (Oc1ccc(O)c(O)c1) => 2-Hydroxy-1,4-benzoquinone (OC1=CC(=O)C=CC1=O) + 2H+ + 2e-; reference: Chauhan A, Chakraborti AK, Jain RK. Biochem Biophys Res Commun (2000) 270(3): 733-40.
10. 3-hydroxylaminophenol mutase (EC 5.4.4.3): 3-Hydroxyaminophenol (ONc1cccc(O)c1) => Aminohydroquinone (Nc1cc(O)ccc1O); rule bt0037: 1-Hydroxylamino, 2-unsubstituted benzenoid to 1-Amino-2-hydroxybenzenoid; reference: Schenzle A, Lenke H, Spain JC, Knackmuss HJ. J Bacteriol (1999) 181(5): 1444-50.
11. 3-hydroxylaminophenol mutase (EC 5.4.4.3): 3-Hydroxyaminophenol (ONc1cccc(O)c1) => 4-Aminocatechol (Nc1ccc(O)c(O)c1); rule bt0037: 1-Hydroxylamino, 4-unsubstituted benzenoid to 4-Aminophenol derivative; reference: Zhao JS, Singh A, Huang XD, Ward OP. Appl Environ Microbiol (2000) 66(6): 2336-42.
12. hydroquinone 1,2-dioxygenase (EC 1.13.11.-): Hydroquinone (Oc1ccc(O)cc1) + O2 => cis,cis-4-Hydroxymuconic semialdehyde (O\C(\C=C/C([O-])=O)=C\C=O); rule bt0297: Hydroquinone derivative to cis,cis-4-Ketomuconic semialdehyde derivative; reference: Spain JC, Gibson DT. Appl Environ Microbiol (1991) 57(3): 812-9.
13. phenol 2-monooxygenase (EC 1.14.13.7): Hydroquinone (Oc1ccc(O)cc1) + NADPH + O2 => 1,2,4-Benzenetriol (Oc1ccc(O)c(O)c1) + NADP+ + OH-; rule bt0014: 1-Hydroxy-2-unsubstituted aromatic to 1,2-Dihydroxyaromatic; reference: Eppink MH, Cammaart E, Van Wassenaar D, Middelhoven WJ, van Berkel WJ. Eur J Biochem (2000) 267(23): 6832-40.
14. 2-hydroxy-1,4-benzoquinone 2-reductase (EC 1.1.-.-): 2-Hydroxy-1,4-benzoquinone (OC1=CC(=O)C=CC1=O) + 2H+ + 2e- => p-Benzoquinone (O=C1C=CC(=O)C=C1) + H2O; reference: Chauhan A, Chakraborti AK, Jain RK. Biochem Biophys Res Commun (2000) 270(3): 733-40.
15. maleylacetate reductase (EC 1.3.1.32): Maleylacetate ([O-]C(=O)CC(=O)\C=C/C([O-])=O) + NAD(P)H + H+ => 3-Oxoadipate ([O-]C(=O)CCC(=O)CC([O-])=O) + NAD(P)+; rule bt0149: Maleylacetate derivative to 3-Oxoadipate derivative; reference: Kaschabek SR, Reineke W. J Bacteriol (1995) 177(2): 320-5.
16. aminohydroquinone oxidase (EC 1.10.3.-): Aminohydroquinone (Nc1cc(O)ccc1O) + H2O + 2H+ + 2e- => 1,2,4-Benzenetriol (Oc1ccc(O)c(O)c1) + 2H+ + 2e- + NH3; via [4-hydroxy-6-iminocyclohexa-2,4-dienone]; rule bt0388: 4-Nitroaniline derivative to 4-Nitrophenol derivative; reference: Zhao JS, Singh A, Huang XD, Ward OP. Appl Environ Microbiol (2000) 66(6): 2336-42.
17. 4-aminocatechol oxidase (EC 1.10.3.-): 4-Aminocatechol (Nc1ccc(O)c(O)c1) + H2O + 2H+ + 2e- => 1,2,4-Benzenetriol (Oc1ccc(O)c(O)c1) + 2H+ + 2e- + NH3; via [2-Hydroxy-4-iminocyclohexa-2,5-dienone]; rule bt0388: 4-Aminophenol derivative to 1,4-Dihydroxybenzenoid; reference: Zhao JS, Singh A, Huang XD, Ward OP. Appl Environ Microbiol (2000) 66(6): 2336-42.
18. 4-hydroxymuconic semialdehyde dehydrogenase (EC 1.2.1.61): cis,cis-4-Hydroxymuconic semialdehyde (O\C(\C=C/C([O-])=O)=C\C=O) + NAD+ + H2O => Maleylacetate ([O-]C(=O)CC(=O)\C=C/C([O-])=O) + NADH + H+; rule bt0003: Aldehyde to Carboxylate; reference: Spain JC, Gibson DT. Appl Environ Microbiol (1991) 57(3): 812-9.
19. 3-oxoadipate CoA-transferase (EC 2.8.3.6): 3-Oxoadipate ([O-]C(=O)CCC(=O)CC([O-])=O) + Succinyl CoA => 3-Oxoadipyl-CoA (CC(C)(COP(O)(=O)OP(O)(=O)OCC1OC(C(O)C1OP(O)(O)=O)n1cnc2c(N)ncnc12)C(O)C(=O)NCCC(=O)NCCSC(=O)CC(=O)CCC([O-])=O) + Succinate; reference: Gobel M, Kassel-Cati K, Schmidt E, Reineke W. J Bacteriol (2002) 184(1): 216-23.
20. acetyl-CoA C-acyltransferase (EC 2.3.1.16): 3-Oxoadipyl-CoA (CC(C)(COP(O)(=O)OP(O)(=O)OCC1OC(C(O)C1OP(O)(O)=O)n1cnc2c(N)ncnc12)C(O)C(=O)NCCC(=O)NCCSC(=O)CC(=O)CCC([O-])=O) + CoA => Acetyl-CoA (CC(=O)SCCNC(=O)CCNC(=O)C(O)C(C)(C)COP(O)(=O)OP(O)(=O)OCC1OC(C(O)C1OP(O)(O)=O)n1cnc2c(N)ncnc12) + Succinyl-CoA (CC(C)(COP(O)(=O)OP(O)(=O)OCC1OC(C(O)C1OP(O)(O)=O)n1cnc2c(N)ncnc12)C(O)C(=O)NCCC(=O)NCCSC(=O)CCC([O-])=O); rule bt0205: 3-Oxoadipyl-CoA derivative to Succinyl-CoA derivative + Acetyl-CoA; reference: Gobel M, Kassel-Cati K, Schmidt E, Reineke W. J Bacteriol (2002) 184(1): 216-23.
Shares reactions with the pathways: 2,4,5-Trichlorophenoxyacetic Acid; 2,4-Dichlorophenoxyacetic Acid; Bromoxynil (an/aerobic); Chlorobenzene; Pentachlorophenol Family.

Text map:
                             from the
                      Parathion and Nitrofen
                  +--------- Pathways --------------------------------> 4-Nitrophenol                  3-Nitrophenol                 2-Nitrophenol
                  |             |                                Arthrobacter protophormiae      Ralstonia eutropha JMP 134      Pseudomonas putida B2
                  |             |                                          RKJ100                  Pseudomonas putida B2         Alcaligenes sp. NyZ215
                  |             |                                   Arthrobacter sp. JS443                   |                             |
                  |             v                                             |                              |                             | 2-nitrophenol
   from the       |       4-Nitrophenol                                       | 4-nitrophenol                | 3-nitrophenol               | 2-monooxygenase
  Bisphenol A,    |       Moraxella sp.                                       | 2-monooxygenase              | nitroreductase              |
  Bisphenol F,    |             |                                             |                              |                             |
 4-Nonylphenol,   |             | 4-nitrophenol                               v                              v                             v
  4-Hydroxy-      |             | 4-monooxygenase                      4-Nitrocatechol             3-Hydroxylaminophenol                Catechol
 acetophenone,    |             |                                             |                              |                             |
 gamma-Lindane    |             |                                             |                    +---------+---------+                   |
 and Vanillin     |             |   2-Hydroxy-1,4-benzoquinone                | 4-nitrocatechol    |                   |                   |
   Pathways       |             |     |                  | ^                  | 4-monooxygenase    | 3-hydroxyl-       | 3-hydroxyl-       v
      |           |             |     | 2-hydroxy-1,4-   | |                  |                    | aminophenol       | aminophenol     to the
      |           +------------>|     | benzoquinone     | |                  |                    | mutase            | mutase       Nitrobenzene
      |                         |     | 2-reductase      | |                  |                    |                   |                Pathway
      |                         |     |                  | |                  |                    v                   v
      |                         |     |                  | |                  |            Aminohydroquinone    4-Aminocatechol
      |                         |     |         hydroxy- | |                  |                    |                   |
      |                         v     v     benzoquinone | |                  |                    |                   |
      |           +-------- p-Benzoquinone     reductase | | 1,2,4-           |  aminohydroquinone v                   v 4-aminocatechol
      |           |                                      | | benzenetriol     |            oxidase |                   | oxidase
      |           | p-benzoquinone                       | | dehydrogenase    |                    |                   |
      |           | reductase                            | |                  |                    +---------+---------+
      |           |                hydroquinone          | |                  |                              |
      |           v                hydroxylase           v |                  |                              |
      +---> Hydroquinone -----------------------------> 1,2,4-benzenetriol <--+------------------------------+
         C. parapsilosis CBS604                               |        ^
                  |                                           |        | phenol
                  | hydroquinone                              |        | 2-mono-
                  | 1,2-dioxygenase                           |        | oxygenase
                  |                                           |        |
                  V                                           |    Resorcinol
       cis,cis-4-Hydroxymuconic                               |
             semialdehyde                                     |
                  |                                           |
                  | 4-hydroxymuconic                          | 1,2,4-
                  | semialdehyde                              | benzenetriol
                  | dehydrogenase                             | dioxygenase
                  v                                           |
            Maleylacetate <-----------------------------------+
                  |
                  | maleylacetate
                  | reductase
                  |
                  v
            3-Oxoadipate
                  |
                  | 3-oxoadipate
                  | CoA-transferase
                  |
                  v
           3-Oxoadipyl-CoA  <------ from the Cyclohexane Pathway
                  |
                  | acetyl-CoA
                  | C-acyltransferase
                  |
                  v
     Acetyl-CoA  + Succinyl-CoA
         |               |
         |               |
         |               |
         v               v
   Intermediary    Intermediary
    Metabolism      Metabolism
      (KEGG)          (KEGG)

Pathway: Nitrophenol Family (an/aerobic) (EAWAG-BBD).